Organism: Mus musculus
Source: UbiBrowser, known E3 ligase substrates

Substrates (1):
- Foxo1 (forkhead box O1): PMID 33408486

E3 family: RING
E3 ubiquitin ligase: Trim47 (tripartite motif-containing 47)
